OptFlux repository model iCyp752: Alanine, aspartate and glutamate metabolism
Organism: an organism that the file does not name
17 reactions and 18 genes.
The model file names no subsystems; reactions are grouped by the subsystem or pathway that their identifiers have in BiGG, VMH, KEGG or MetaCyc, so a group may be only a fragment of its pathway.

reaction | equation | compartment | EC | gene rule | PMID
L-Alanine:NAD+ oxidoreductase (deaminating) | H2O + NAD + L-Alanine <=> NADH + NH3 + Pyruvate + H+ | cytosol | 1.4.1.1 | PCC8801_1609 | -
L-Alanine:glyoxylate aminotransferase | L-Alanine + Glyoxalate <=> Pyruvate + Glycine | cytosol | 2.6.1.44 | PCC8801_3795 | -
1-pyrroline-5-carboxylate dehydrogenase | 2 H2O + NAD + 1-Pyrroline-5-carboxylate => L-Glutamate + NADH + H+ | cytosol | 1.5.1.12 | PCC8801_0117 | -
L-Aspartate:2-oxoglutarate aminotransferase | 2-Oxoglutarate + L-Aspartate <=> L-Glutamate + Oxaloacetate | cytosol | 2.6.1.1 | PCC8801_1196 or PCC8801_2331 | -
L-Glutamate:ammonia ligase (ADP-forming) | L-Glutamate + NH3 + ATP => H+ + ADP + Phosphate + L-Glutamine | cytosol | 6.3.1.2 | PCC8801_0808 | -
L-Glutamine:D-fructose-6-phosphate aminotransferase (hexose | L-Glutamine + D-fructose-6-phosphate => L-Glutamate + D-Glucosamine phosphate | cytosol | 2.6.1.16 | PCC8801_3946 | -
L-Glutamate:NADP+ oxidoreductase (deaminating) | L-Glutamate + H2O + NADP <=> 2-Oxoglutarate + NH3 + H+ + NADPH | cytosol | 1.4.1.4 | PCC8801_0750 | -
L-Glutamate 1-carboxy-lyase | L-Glutamate + H+ => CO2 + GABA | cytosol | 4.1.1.19 | PCC8801_1650 | -
glutaminase | H2O + L-Glutamine => L-Glutamate + NH3 | cytosol | 3.5.1.2 | PCC8801_1435 or PCC8801_3446 | -
L-aspartate:L-glutamine amido-ligase (AMP-forming) | L-Aspartate + H2O + ATP + L-Glutamine => L-Glutamate + H+ + PPi + AMP + L-Asparagine | cytosol | 6.3.5.4 | - | -
L-asparaginase | H2O + L-Asparagine => L-Aspartate + NH3 | cytosol | 3.5.1.1 | PCC8801_3120 or PCC8801_3590 | -
L-Citrulline:L-aspartate ligase (AMP-forming) | L-Aspartate + ATP + Citrulline => H+ + PPi + AMP + L-Argininosuccinate | cytosol | 6.3.4.5 | PCC8801_4385 | -
N-(L-Argininosuccinate) arginie-lyase | L-Argininosuccinate <=> L-Arginine + Fumarate | cytosol | 4.3.2.1 | PCC8801_3660 | -
L-Aspartic acid:oxygen oxidoreductase (deaminating) | L-Aspartate + H2O + O2 => Oxaloacetate + NH3 + H2O2 | cytosol | 1.4.3.16 | PCC8801_0695 | -
N-Acetyl-L-aspartate amidohydrolase | H2O + N-Acetyl-L-aspartate <=> L-Aspartate + Acetate | cytosol | 3.5.1.15 | PCC8801_0363 | -
1-pyrroline-5-carboxylate dehydrogenase (NADP) | 2 H2O + NADP + 1-Pyrroline-5-carboxylate => L-Glutamate + H+ + NADPH | cytosol | 1.5.1.12 | PCC8801_0117 | -
Succinate-semialdehyde:NADP+ oxidoreductase | H2O + NADP + 4-Oxobutanoate => 2 H+ + NADPH + Succinate | cytosol | 1.2.1.16 | PCC8801_4169 | -